prepatellamide C containing thiazoline residues (cpd47481) in ModelSEED biochemistry

formula C37H50N8O6S2, charge 0, mass 766.972; SMILES CC[C@H](C)[C@@H]1NC(=O)[C@H]2CSC(=N2)[C@H](C)NC(=O)[C@H]2N=C(O[C@@H]2C)[C@H](C(C)C)NC(=O)[C@H]2CSC(=N2)[C@H](Cc2ccccc2)NC(=O)[C@H]2N=C1O[C@@H]2C; InChIKey PSIJSYWOLXXNRP-FKLANFHKSA-N

MetaCyc CPD-22796

Formed in:
- patellamide C precursor peptide lacking leader peptide <=> N-Terminal amino acid + prepatellamide C containing thiazoline residues (rxn58034)
Consumed in:
- 2 O2 + prepatellamide C containing thiazoline residues => 2 H2O2 + patellamide C precursor peptide containing thiazole residues (rxn59824)